Causal activity model. Organism: Danio rerio.

1. activity of nrp1a [mutant phenotype: PMID 31167777]
   is causally upstream of or within, positive effect (+) step 2 (angiogenesis involved in wound healing) [mutant phenotype: PMID 31167777]
2. angiogenesis involved in wound healing
   occurs in: regenerating tissue [PMID 31167777]
   part of: animal organ regeneration (occurs in cardiac ventricle) [PMID 31167777]
3. activity of nrp1a [mutant phenotype: PMID 31167777]
   is causally upstream of or within, positive effect (+) step 4 (cell activation) [mutant phenotype: PMID 31167777]
4. cell activation
   occurs in: ventricular epicardium [PMID 31167777]
   part of: animal organ regeneration (occurs in cardiac ventricle) [PMID 31167777]

Gene products: nrp1a

Model: ZDB-PUB-190608-1 neuropilin1 in heart regeneration